MNXR176677: RXN-13360.c

Reaction: Aporhodopsins (MNXM726499) + an 11-cis-3-hydroxyretinal-[retinoid-binding protein] (MNXM97445) = a rhodopsin (MNXM734353) + a retinoid-binding protein (MNXM97200)
Not balanced or not checked.
Compounds:
- Aporhodopsins (MNXM726499; seedM:cpd22384), C6H13N2O2*2, charge 1, SMILES [*]N[C@@H](CCCC[NH3+])C(=O)O[*]
- an 11-cis-3-hydroxyretinal-[retinoid-binding protein] (MNXM97445; metacycM:11-cis-3-hydroxyretinal-RBPs), C20H28O2*, charge 0, SMILES [*]~O=C/C=C(C)/C=C\C=C(C)\C=C\C1=C(C)CC(O)CC1(C)C
- a rhodopsin (MNXM734353; metacycM:Rhodopsins), C26H38N2O2*2, charge 0, SMILES [*]N[C@@H](CCCC/N=C/C=C(C)/C=C\C=C(C)\C=C\C1=C(C)CCCC1(C)C)C(=O)O[*]
- a retinoid-binding protein (MNXM97200; metacycM:Retinoid-binding-proteins)

The same reaction in each source database:
- ModelSEED rxn23618 (RXN-13360.c): 11-cis-3-hydroxyretinal-RBPs + Aporhodopsins = Retinoid-binding-proteins + Rhodopsins
